Organism: Moorella thermoacetica (strain ATCC 39073 / JCM 9320)

Sub-pathway: GMP from XMP (L-Gln route)
Step 1 of 1: GMP synthase [glutamine-hydrolyzing], gene guaA (Moth_2105), UniProt Q2RGP2, EC 6.3.5.2
  XMP + L-glutamine + ATP + H2O = GMP + L-glutamate + AMP + diphosphate + 2 H(+) [RHEA:11680]
  Evidence for the pathway: by sequence model

Pathway: GMP biosynthesis (purine metabolism) in Moorella thermoacetica (strain ATCC 39073 / JCM 9320).
